MNXR167326: reaction in the MetaNetX namespace

Reaction: (9Z)-octadecenoyl-CoA (MNXM1364155) + 1-hexadecanoyl-sn-glycero-3-phospho-L-serine (MNXM78597) = CoA (MNXM727276) + 1-hexadecanoyl-2-(9Z-octadecenoyl)-sn-glycero-3-phospho-L-serine (MNXM734082)
Mass and charge balanced.
Compounds:
- (9Z)-octadecenoyl-CoA (MNXM1364155; chebi:57387), C39H64N7O17P3S, charge -4, SMILES CCCCCCCC/C=C\CCCCCCCC(=O)SCCNC(=O)CCNC(=O)[C@H](O)C(C)(C)COP(=O)([O-])OP(=O)([O-])OC[C@H]1O[C@@H](N2C=NC3=C2N=CN=C3N)[C@H](O)[C@@H]1OP(=O)([O-])[O-]
- 1-hexadecanoyl-sn-glycero-3-phospho-L-serine (MNXM78597; chebi:75020), C22H43NO9P, charge -1, SMILES CCCCCCCCCCCCCCCC(=O)OC[C@@H](O)COP(=O)([O-])OC[C@H]([NH3+])C(=O)[O-]
- CoA (MNXM727276; chebi:57287), C21H32N7O16P3S, charge -4, SMILES CC(C)(COP(=O)([O-])OP(=O)([O-])OC[C@H]1O[C@@H](N2C=NC3=C2N=CN=C3N)[C@H](O)[C@@H]1OP(=O)([O-])[O-])[C@@H](O)C(=O)NCCC(=O)NCCS
- 1-hexadecanoyl-2-(9Z-octadecenoyl)-sn-glycero-3-phospho-L-serine (MNXM734082; chebi:75029), C40H75NO10P, charge -1, SMILES CCCCCCCC/C=C\CCCCCCCC(=O)O[C@H](COC(=O)CCCCCCCCCCCCCCC)COP(=O)([O-])OC[C@H]([NH3+])C(=O)[O-]

The same reaction in each source database:
- Rhea 37531: 1-hexadecanoyl-sn-glycero-3-phospho-L-serine + (9Z)-octadecenoyl-CoA = 1-hexadecanoyl-2-(9Z-octadecenoyl)-sn-glycero-3-phospho-L-serine + CoA
